Pseudomonas aeruginosa UCBPP-PA14 (BioModels MODEL2106110001): Porphyrin and chlorophyll metabolism
Organism: Pseudomonas aeruginosa UCBPP-PA14
28 reactions and 33 genes.

- NADP + Precorrin 6B <-> NADPH + H+ + Precorrin 6A in the cytosol. precorrin-6Y:NADP+ oxidoreductase (EC 1.3.1.54), encoded by cobK [PA14_26460].
- NADPH + H+ + L-Glutamyl-tRNA-Glu <-> NADP + L-Glutamate1-semialdehyde + tRNA-Glu in the cytosol. Glutamyl-tRNA reductase (EC 1.2.1.70), encoded by hemA [PA14_61710].
- 5-Aminolevulinate <-> L-Glutamate1-semialdehyde in the cytosol. Glutamate-1-semialdehyde aminotransferase (EC 5.4.3.8), encoded by PA14_11030 or PA14_72870 or hemL [PA14_12390].
- H2O + ATP + Cobinamide <-> Phosphate + PPi + Adenosyl cobinamide + H+ in the cytosol. Cobinamide adenyltransferase (EC 2.5.1.17), encoded by cobO [PA14_47790].
- 1-Aminopropan-2-ol + Adenosylcobyric acid <-> H2O + Adenosyl cobinamide in the cytosol. adenosylcobinamide-phosphate synthase (EC 3.5.1.90), encoded by cobC [PA14_47720] or cobD [PA14_47730]. *ASB 03/28/14 - tentative subsystem assignment
- 4 H2O + 4 ATP + 4 L-Glutamine + Adenosyl cobyrinate diamide <-> 4 ADP + 4 Phosphate + 4 L-Glutamate + 4 H+ + Adenosylcobyric acid in the cytosol. adenosylcobyric acid synthase (glutamine-hydrolysing) (EC 6.3.5.10), encoded by cobQ [PA14_47690].
- H2O + 2 ATP + 2 L-Glutamine + Hydrogenobyrinate <-> 2 ADP + PPi + 2 L-Glutamate + Hydrogenobyrinate diamide + H+ in the cytosol. Hydrogenobyrinate a,c diamide synthase, encoded by cobB [PA14_47760].
- H2O + ATP + NADH + Co2+ + Hydrogenobyrinate diamide <-> NAD + ADP + Phosphate + 6 H+ + Cob(II)yrinate diamide in the cytosol. hydrogenobyrinic acid a,c-diamide cobaltochelatase (EC 6.6.1.2), encoded by PA14_39640 or cobN [PA14_25970].
- Nicotinate ribonucleotide + Dimethylbenzimidazole -> H+ + alpha-Ribazole 5'-phosphate + NAC in the cytosol. nicotinate-nucleotide-dimethylbenzimidazole phosphoribosyltransferase (EC 2.4.2.21), encoded by cobU [PA14_47670]. *JAB 01/31/14 - switched reaction directionality syntax
- 2 S-Adenosyl-L-methionine + Precorrin 6B <-> CO2 + 2 S-Adenosyl-homocysteine + 2 H+ + Precorrin 8 in the cytosol. S-Adenosyl-L-methionine:1-precorrin-6Y C5,15-methyltransferase (EC 2.1.1.132), encoded by cobL [PA14_26480].
- 2 S-Adenosyl-L-methionine + UroporphyrinogenIII <-> 2 S-Adenosyl-homocysteine + 2 H+ + Precorrin 2 in the cytosol. Uroporphyrinogen methyltransferase (EC 2.1.1.107), encoded by nirE [PA14_06660] or cobA [PA14_41563] or hemX [PA14_69430] or cysG [PA14_30340].
- S-Adenosyl-L-methionine + Precorrin 3B <-> S-Adenosyl-homocysteine + 2 H+ + Precorrin 4 in the cytosol. S-Adenosyl-L-methionine:precorrin-3B C17-methyltransferase (EC 2.1.1.131), encoded by cobJ [PA14_26530].
- S-Adenosyl-L-methionine + H+ + Precorrin 2 <-> S-Adenosyl-homocysteine + Precorrin 3A in the cytosol. S-Adenosyl-L-methionine:precorrin-4 C20-methyltransferase (EC 2.1.1.130), encoded by cobI [PA14_26510].
- S-Adenosyl-L-methionine + Precorrin 4 <-> S-Adenosyl-homocysteine + H+ + Precorrin 5 in the cytosol. S-adenosyl-L-methionine:precorrin-4 C11 methyltransferase (EC 2.1.1.133), encoded by cobM [PA14_25920].
- NADH + O2 + H+ + Precorrin 3A <-> H2O + NAD + Precorrin 3B in the cytosol. precorrin-3B synthase (EC 1.14.13.83), encoded by cysI [PA14_40770] or PA14_26485 or cysI [PA14_10550].
- NAD + Precorrin 2 <-> NADH + H+ + Sirohydrochlorin in the cytosol. Sirohydrochlorin dehydrogenase (NAD) (EC 1.3.1.76, 2.1.1.107), encoded by cysG [PA14_30340].
- Fe2+ + Sirohydrochlorin <-> 2 H+ + Siroheme in the cytosol. sirohydrochlorin ferrochetalase (EC 4.99.1.4), encoded by cysG [PA14_30340].
- 3 H+ + Precorrin 8 <-> Hydrogenobyrinate in the cytosol. Precorrin 8X 11,12-methylmutase (EC 5.4.1.2, 5.4.99.61), encoded by cobH [PA14_26500].
- 2 5-Aminolevulinate -> 2 H2O + H+ + Porphobilinogen in the cytosol. Porphobilinogen synthase (EC 4.2.1.24), encoded by hemB [PA14_69240].
- H2O + 4 Porphobilinogen -> 4 NH3 + Hydroxymethylbilane in the cytosol. hydroxymethylbilane synthase (EC 2.5.1.61, 4.3.1.8), encoded by hemC [PA14_69450].
- Hydroxymethylbilane <-> H2O + UroporphyrinogenIII in the cytosol. Uroporphyrinogen-III synthase (EC 4.2.1.75), encoded by hemD [PA14_69440].
- 4 H+ + UroporphyrinogenIII <-> 4 CO2 + CoproporphyrinogenIII in the cytosol. Uroporphyrinogen decarboxylase (uroporphyrinogen III) (EC 4.1.1.37), encoded by hemE [PA14_66550].
- 2 NADPH + 2 S-Adenosyl-L-methionine + CoproporphyrinogenIII + 2 ferrodoxin (oxidized form 4:2) -> 2 NADP + 2 CO2 + 2 L-Methionine + 2 H+ + ProtoporphyrinogenIX + 2 5'-Deoxyadenosine + 2 ferrodoxin (reduced form 4:2) in the cytosol. Oxygen Independent coproporphyrinogen-III oxidase (EC 1.3.99.22), encoded by hemN [PA14_44470]. *JAB 04/17/14 - changed to forward only according to MetaCyc to try to correct anaerobic growth predictions, may need further work
- 1.5 O2 + ProtoporphyrinogenIX -> 3 H2O + Protoporphyrin in the cytosol. protoporphyrinogen oxidase (aerobic) (EC 1.3.3.4), encoded by PA14_61680. *JAB 04/02/14 - made forward to prevent O2 generation in anaerobic conditions; *ASB 03/25/14 - KEGG reaction has hydrogen peroxide instead of H2O; JAB 03/03/14 - removed PA5257 as isozyme (hypothetical protein) to improve gene essentiality predictions
- Fe2+ + Protoporphyrin <-> Heme + 2 H+ in the cytosol. Heme B synthesis reaction (EC 4.99.1.1), encoded by hemH [PA14_61580].
- H2O + Heme + Farnesyldiphosphate <-> PPi + hemeO + H+ in the cytosol. Heme O synthase (EC 2.5.1.-), encoded by cyoE [PA14_47150].
- ProtoporphyrinogenIX -> 6 H+ + Protoporphyrin in the cytosol. protoporphyrinogen oxidase anaerobic (EC 1.3.3.4), no gene assigned. *JAB 04/02/14 - made forward to prevent O2 generation in anaerobic conditions; *ASB 03/25/14 - tentative subsystem assignment
- O2 + 2 H+ + CoproporphyrinogenIII -> 2 H2O + 2 CO2 + ProtoporphyrinogenIX in the cytosol. Coproporphyrinogen oxidase (O2 required) (EC 1.3.3.3), encoded by hemF [PA14_00280]. *JAB 04/02/14 - changed to forward only to prevent O2 generation